(13E)-(15S)-15-Hydroxy-9-oxoprosta-10,13-dienoate <=> (13E)-(15S)-15-Hydroxy-9-oxoprosta-11,13-dienoate
KEGG reaction R04565

Equation:
(13E)-(15S)-15-Hydroxy-9-oxoprosta-10,13-dienoate <=> (13E)-(15S)-15-Hydroxy-9-oxoprosta-11,13-dienoate

Compounds:
- (13E)-(15S)-15-Hydroxy-9-oxoprosta-10,13-dienoate (C04685, C20H32O4)
- (13E)-(15S)-15-Hydroxy-9-oxoprosta-11,13-dienoate (C04686, C20H32O4)

Enzymes:
- prostaglandin-A1 Delta-isomerase (EC 5.3.3.9)

Cross-references:
- RHEA:
- 10463
